SynGO synapse annotation of Kalrn
Organism: Rattus norvegicus
Type: Gene Ontology causal activity model
Rationale: Quantitative mass spectrometric analyses (iTRAQ) of synaptic vesicle docking complexes indicate the presence of KALRN on presynaptic terminals.. Experimental description: From main text "To isolate docking complexes from rat brain, we first prepared synaptosomes and subjected them to limited proteolysis to dissociate pre- and postsynaptic membranes"
Gene products: Kalrn

Annotated activities:
1. activity of Kalrn [cell fractionation, mass spectrometry: PMID 23622064]
   occurs in: presynapse (part of cerebral hemisphere) [PMID 23622064]